RORgammaT, PRDM16 and ZBTB16 promote tolerance to gut microbiota by mediating differentiation of peripherally-induced regulatory T-cells (pTreg) (Human).
GO-CAM causal activity model. Organism: Homo sapiens.

Steps, upstream to downstream:
1. nuclear receptor activity, enabled by RORC [sequence similarity: GO_REF:0000024]
   occurs in: nucleus (part of group 3 innate lymphoid cell) [GO_REF:0000024]
   part of: regulatory T cell differentiation (part of tolerance induction in gut-associated lymphoid tissue) [GO_REF:0000024]
   directly positively regulates (+) step 3 (PRDM16 transcription coregulator activity) [sequence similarity: GO_REF:0000024]
   is causally upstream of, positive effect (+) step 2 (ZBTB16 transcription coregulator activity) [sequence similarity: GO_REF:0000024]

2. transcription coregulator activity, enabled by ZBTB16 [sequence similarity: GO_REF:0000024]
   occurs in: chromatin (part of group 3 innate lymphoid cell) [GO_REF:0000024]
   part of: regulatory T cell differentiation (part of tolerance induction in gut-associated lymphoid tissue) [GO_REF:0000024]

3. transcription coregulator activity, enabled by PRDM16 [sequence similarity: GO_REF:0000024]
   occurs in: chromatin (part of group 3 innate lymphoid cell) [GO_REF:0000024]
   part of: regulatory T cell differentiation (part of tolerance induction in gut-associated lymphoid tissue) [GO_REF:0000024]

Gene products: PRDM16, RORC, ZBTB16